Organism: Yersinia pseudotuberculosis serotype O:1b (strain IP 31758)

Member: Anhydro-N-acetylmuramic acid kinase, gene anmK (YpsIP31758_1770), UniProt A7FHL7, EC 2.7.1.170
  1,6-anhydro-N-acetyl-beta-muramate + ATP + H2O = N-acetyl-D-muramate 6-phosphate + ADP + H(+) [RHEA:24952]
  Evidence for the pathway: by sequence model
Member: N-acetylmuramic acid 6-phosphate etherase, gene murQ (YpsIP31758_1143), UniProt A7FFU6, EC 4.2.1.126
  N-acetyl-D-muramate 6-phosphate + H2O = N-acetyl-D-glucosamine 6-phosphate + (R)-lactate [RHEA:26410]
  Evidence for the pathway: by sequence model

Pathway: 1,6-anhydro-N-acetylmuramate degradation (amino-sugar metabolism) in Yersinia pseudotuberculosis serotype O:1b (strain IP 31758).
